Type: protein
Organism: Homo sapiens

Curated causal relations that act on it:
- RAP1GDS1 (Rap1 GTPase-GDP dissociation stimulator 1) up-regulates [this protein] by binding.
  Evidence (PMID 21242305; Homo sapiens): Smggds has been previously shown to activate a wide variety of small gtpases, including the ras family members rap1a, rap1b, and k-ras, as well as the rho family members cdc42, rac1, [this protein], rhoa, and rhob
- SH3RF1 (E3 ubiquitin-protein ligase SH3RF1) up-regulates [this protein] by binding.
  Evidence (PMID 9482736; Homo sapiens): Posh interacts with the gtp form of rac but not the gdp form
- SRGAP3 (SLIT-ROBO Rho GTPase-activating protein 3) down-regulates [this protein] (indirect).
  Evidence (PMID 12447388; Homo sapiens): Wrp binds directly to wave-1 through its src homology domain 3 and specifically inhibits rac function in vivo.

Regulated entity: RAC2
Identifier: P15153
Protein name: Ras-related C3 botulinum toxin substrate 2